MNXR173108: Aldehyde:NAD+ oxidoreductase

Reaction: NADH + Fatty acid = an aldehyde + NAD(+) + H2O
Not balanced or not checked.
Compounds:
- NADH (MNXM10; chebi:57945), C21H27N7O14P2, charge -2, SMILES NC(=O)C1=CN([C@@H]2O[C@H](COP(=O)([O-])OP(=O)([O-])OC[C@H]3O[C@@H](N4C=NC5=C4N=CN=C5N)[C@H](O)[C@@H]3O)[C@@H](O)[C@H]2O)C=CC1
- Fatty acid (MNXM739622; seedM:cpd19000), CHO2*, charge 0, SMILES [*]C(=O)O[H]
- an aldehyde (MNXM277; chebi:17478), CHO*, charge 0, SMILES [*]C=O
- NAD(+) (MNXM8; chebi:57540), C21H26N7O14P2, charge -1, SMILES NC(=O)C1=CC=C[N+]([C@@H]2O[C@H](COP(=O)([O-])OP(=O)([O-])OC[C@H]3O[C@@H](N4C=NC5=C4N=CN=C5N)[C@H](O)[C@@H]3O)[C@@H](O)[C@H]2O)=C1
- H2O (WATER; mnx:WATER), H2O, charge 0, SMILES [H]O[H]
EC numbers: 1.2.1.3 (aldehyde dehydrogenase (NAD(+))); 1.2.1.5 (aldehyde dehydrogenase [NAD(P)(+)])

The same reaction in each source database:
- ModelSEED rxn15053 (Aldehyde:NAD+ oxidoreductase; R00631): H2O + NAD + RCHO = NADH + 2 H+ + Fatty acid
